Propidium (cpd30682) in ModelSEED biochemistry

formula C27H33N4, charge 2, mass 413.0

Formed in:
- Propidium [inside] <=> Propidium [outside] (rxn39237)